Drug: Fluprednisolone valerate (USAN)
KEGG drug D04228

Properties:
- Formula: C26H35FO6
- Exact mass: 462.2418
- Mol weight: 462.55

Efficacy:
- Anti-inflammatory, Glucocorticoid receptor agonist

Targets:
- NR3C1 (GR)

Pathways of the targets:
- Neuroactive ligand-receptor interaction (hsa04080)

Classification:
- Target-based classification of drugs > Nuclear receptors > Estrogen like receptors > 3-Ketosteroid receptor > NR3C1 (GR)

Comment:
- Chemical structure group: DG02888

Cross-references:
- CAS: 23257-44-5
- PubChem: 47206174
- LigandBox: D04228
- J-GLOBAL: J318.438B
